MNXR172052: flavonoid 3',5'-methyltransferase

Reaction: S-adenosyl-L-homocysteine + peonidin + H(+) = (S)-S-adenosyl-L-methionine + cyanidin
Mass and charge balanced.
Compounds:
- S-adenosyl-L-homocysteine (MNXM1102167; chebi:57856), C14H20N6O5S, charge 0, SMILES NC1=NC=NC2=C1N=CN2[C@@H]1O[C@H](CSCC[C@H]([NH3+])C(=O)[O-])[C@@H](O)[C@H]1O
- peonidin (MNXM1363591; chebi:144779), C16H11O6, charge -1, SMILES COC1=CC(C2=[O+]C3=CC(O)=CC([O-])=C3C=C2[O-])=CC=C1O
- H(+) (MNXM1; mnx:PROTON), H, charge 1, SMILES [H+]
- (S)-S-adenosyl-L-methionine (MNXM1363766; chebi:142094), C15H23N6O5S, charge 1, SMILES C[S@@+](CC[C@H]([NH3+])C(=O)[O-])C[C@H]1O[C@@H](N2C=NC3=C2N=CN=C3N)[C@H](O)[C@@H]1O
- cyanidin (MNXM1372542; chebi:71682), C15H9O6, charge -1, SMILES [O-]C1=CC(O)=CC2=[O+]C(C3=CC(O)=C(O)C=C3)=C([O-])C=C12
EC numbers: 2.1.1.267 (flavonoid 3',5'-methyltransferase)

The same reaction in each source database:
- SABIO-RK 14147: S-Adenosyl-L-methionine + Cyanidin = S-Adenosyl-L-homocysteine + Peonidin
